# SUMO-conjugating enzyme UBC9 (gene UBE2I, UniProt P63279, HMDBP00635, locus 16p13.3); also called SUMO-protein ligase, Ubiquitin carrier protein 9, Ubiquitin carrier protein I, Ubiquitin-conjugating enzyme E2 I, Ubiquitin-protein ligase I, p18

Organism: Homo sapiens
Type: enzyme
EC: 2.3.2.-
Location: Nucleus; Cytoplasm
General function: Involved in acid-amino acid ligase activity
Specific function: Accepts the ubiquitin-like proteins SUMO1, SUMO2, SUMO3 and SUMO4 from the UBLE1A-UBLE1B E1 complex and catalyzes their covalent attachment to other proteins with the help of an E3 ligase such as RANBP2 or CBX4. Can catalyze the formation of poly-SUMO chains. Necessary for sumoylation of FOXL2 and KAT5. Essential for nuclear architecture and chromosome segregation.
Domains: UQ_con (PF00179)

## Reactions
Adenosine triphosphate + SUMO+protein lysine = Adenosine monophosphate + Pyrophosphate + protein N-SUMOyllysine (experimental data)

## Pathways
NF-kappa B signaling pathway (map04064); Nucleocytoplasmic transport (map03013); protein sumoylation; Ubiquitin mediated proteolysis (map04120)

## Associated metabolites
Adenosine monophosphate; Pyrophosphate; Adenosine triphosphate; Phosphate

## Gene Ontology
Biological process: chromosome segregation; virus-host interaction; negative regulation of transcription from RNA polymerase II promoter; cell division; mitosis; positive regulation of sequence-specific DNA binding transcription factor activity; protein sumoylation; positive regulation of intracellular steroid hormone receptor signaling pathway; ubiquitin-dependent protein catabolic process; proteasomal ubiquitin-dependent protein catabolic process; regulation of receptor activity
Cellular component: PML body; synapse; dendrite; fibrillar center; synaptonemal complex; cytoplasm
Function: acid-amino acid ligase activity; ligase activity, forming carbon-nitrogen bonds; small conjugating protein ligase activity; ligase activity; catalytic activity
Molecular function: ubiquitin-protein ligase activity; SUMO ligase activity; ATP binding
Process: regulation of protein metabolic process; metabolic process; biological regulation; macromolecule metabolic process; regulation of biological process; regulation of metabolic process; regulation of macromolecule metabolic process; post-translational protein modification; protein modification process; macromolecule modification

## References
PMID 15489334, PMID 19608861, PMID 17704809, PMID 15616553, PMID 11157797, PMID 18781797, PMID 8668529, PMID 9067428, PMID 8565643, PMID 9197546, PMID 8610150, PMID 8668125, PMID 8798754, PMID 9333025, PMID 8824223, PMID 9334332, PMID 10383460, PMID 11451954, PMID 12072434, PMID 12641448, PMID 12924945, PMID 15378033, PMID 15608651, PMID 16620772, PMID 16631117, PMID 17005699, PMID 17956732, PMID 19450230, PMID 19744555, PMID 19638400, PMID 20543865, PMID 9261152, PMID 11853669, PMID 15931224, PMID 16732283